Curated chemical-gene interactions, Comparative Toxicogenomics Database
Organism: Mus musculus

Effects on cell and tissue processes:
- the compound inhibits the reaction [N-arachidonylglycine results in increased large conductance calcium-activated potassium channel activity], in Aorta, Endothelium (PMID 29355732)
- the compound inhibits the reaction [4-(3-3,4-p-menthadien-(1,8)-yl)olivetol results in increased membrane depolarization], in Aorta, Endothelial Cells (PMID 29355732)
- the compound inhibits the reaction [N-arachidonylglycine results in increased membrane depolarization], in Aorta, Endothelial Cells (PMID 29355732)
- the compound inhibits the reaction [[Dexamethasone co-treated with 1-Methyl-3-isobutylxanthine co-treated with INS protein co-treated with Indomethacin] results in increased positive regulation of fat cell proliferation], in 3T3-L1 Cells (PMID 27605626)
- the compound inhibits the reaction [[Dexamethasone co-treated with 1-Methyl-3-isobutylxanthine co-treated with INS protein co-treated with Indomethacin] results in increased positive regulation of white fat cell proliferation], in Adipose Tissue, White, Cells, Cultured (PMID 27605626)

Compound: paxilline (MeSH C048220)
